Plcb3 (MGI:MGI:104778)
GO-CAM causal activity model. Organism: Mus musculus.

Annotated activities:
- Plcb3 acts causally upstream of or within regulation of systemic arterial blood pressure [PMID 18468998]
Other statements:
- Plcb3 (part of protein-containing complex) [PMID 18468998]